A biochemical reaction

Equation
L-Phenylalanine + Pyruvate <=> Phenylpyruvate + L-Alanine

Compounds
  Pyruvate (C00022, C3H4O3)
  L-Alanine (C00041, C3H7NO2)
  L-Phenylalanine (C00079, C9H11NO2)
  Phenylpyruvate (C00166, C9H8O3)

Substrate-product pairs
  L-Phenylalanine / Phenylpyruvate (RC00006)
  Pyruvate / L-Alanine (RC00008)

Pathways
  Phenylalanine metabolism (map00360)
  Phenylalanine, tyrosine and tryptophan biosynthesis (map00400)
  Tropane, piperidine and pyridine alkaloid biosynthesis (map00960)
  Metabolic pathways (map01100)
  Biosynthesis of secondary metabolites (map01110)

Name of this reaction: L-phenylalanine:pyruvate aminotransferase
KEGG reaction R00692

Enzymes
  phenylalanine(histidine) transaminase (EC 2.6.1.58)

Orthologs
  aromatic amino acid aminotransferase II (ARO9, K05821): budding yeast ARO9

Cross-references
  RHEA: 13056
